MNXR134431: 3beta-hydroxysteroid-4alpha-carboxylate 3-dehydrogenase (decarboxylating)

Reaction: Methostenol (MNXM114318) + 3 O2 (MNXM735438) = CO2 (MNXM13) + 3 NADP(+) (MNXM5) + lathosterol (MNXM810) + 4 H2O (WATER)
Not balanced or not checked.
Compounds:
- Methostenol (MNXM114318; chebi:6836), C28H48O, charge 0, SMILES CC(C)CCCC(C)C1CCC2C3=CCC4[C@H](C)[C@@H](O)CC[C@]4(C)C3CC[C@@]21C
- O2 (MNXM735438; chebi:15379), O2, charge 0, SMILES O=O
- CO2 (MNXM13; chebi:16526), CO2, charge 0, SMILES O=C=O
- NADP(+) (MNXM5; chebi:58349), C21H25N7O17P3, charge -3, SMILES NC(=O)C1=CC=C[N+]([C@@H]2O[C@H](COP(=O)([O-])OP(=O)([O-])OC[C@H]3O[C@@H](N4C=NC5=C4N=CN=C5N)[C@H](OP(=O)([O-])[O-])[C@@H]3O)[C@@H](O)[C@H]2O)=C1
- lathosterol (MNXM810; chebi:17168), C27H46O, charge 0, SMILES CC(C)CCC[C@@H](C)[C@H]1CC[C@H]2C3=CC[C@H]4C[C@@H](O)CC[C@]4(C)[C@H]3CC[C@]12C
- H2O (WATER; mnx:WATER), H2O, charge 0, SMILES [H]O[H]
EC numbers: 1.1.1.170 (3beta-hydroxysteroid-4alpha-carboxylate 3-dehydrogenase (decarboxylating)); 1.1.1.270 (3beta-hydroxysteroid 3-dehydrogenase); 1.14.13.72 (Transferred entry: 1.14.18.9)

The same reaction in each source database:
- ModelSEED rxn03006: 4 H2O + 3 NADP + CO2 + Lathosterol = 3 O2 + Methostenol
